Reaction: propanoate + H(+) + Glycerol dipropionate = 1,2,3-tripropanoylglycerol + H2O
Mass and charge balanced.
Compounds:
- propanoate (MNXM1094052; chebi:17272), C3H5O2, charge -1, SMILES CCC(=O)[O-]
- H(+) (MNXM1; mnx:PROTON), H, charge 1, SMILES [H+]
- Glycerol dipropionate (MNXM730571; sabiorkM:28987), C9H16O5, charge 0, SMILES CCC(=O)OCC(CO)OC(=O)CC
- 1,2,3-tripropanoylglycerol (MNXM22188; chebi:88153), C12H20O6, charge 0, SMILES CCC(=O)OCC(COC(=O)CC)OC(=O)CC
- H2O (WATER; mnx:WATER), H2O, charge 0, SMILES [H]O[H]

The same reaction in each source database:
- SABIO-RK: H2O + Tripropionin = Propanoate + Glycerol dipropionate

Names: carboxylesterase
EC numbers: 3.1.1.1 (carboxylesterase)
Source identifiers: SABIO-RK 13569
MetaNetX MNXR128738
